Glycerophospholipid metabolism in Homo sapiens (part 2 of 2)
Subsystem of Recon3D, a genome-scale metabolic model of Homo sapiens. It holds 165 reactions and 120 genes.

reaction | equation | compartment | EC | gene rule | PMID
SMS3: Sphingomyelin Synthase, Formation of Sm (D18:1/16:1) | Ceramide (homo sapiens) + Phosphatidylcholine (homo sapiens) -> Diacylglycerol (homo sapiens) + Sm (D18:1/16:1), Sphingomyelin | cytosol | - | SGMS1 or SGMS2 | -
SMS4: Sphingomyelin Synthase, Formation of Sm (D18:1/16:0) | Ceramide (homo sapiens) + Phosphatidylcholine (homo sapiens) -> Diacylglycerol (homo sapiens) + Sm (D18:1/16:0), Sphingomyelin | cytosol | - | SGMS1 or SGMS2 | -
SMS5: Sphingomyelin Synthase, Formation of Sm (D18:1/17:0) | Ceramide (homo sapiens) + Phosphatidylcholine (homo sapiens) -> Diacylglycerol (homo sapiens) + Sm (D18:1/17:0), Sphingomyelin | cytosol | - | SGMS1 or SGMS2 | -
SMS8: Sphingomyelin Synthase, Formation of Sm (D18:1/20:1) | Ceramide (homo sapiens) + Phosphatidylcholine (homo sapiens) -> Diacylglycerol (homo sapiens) + Sm (D18:1/20:1), Sphingomyelin | cytosol | - | SGMS1 or SGMS2 | -
PCHOLOLE_HSPLA2: Formation of 1-Oleoylglycerophosphocholine (Delta 9) by Phospholipase A2 | H2O + Phosphatidylcholine (homo sapiens) -> R total 2 position + H+ + 1-Oleoylglycerophosphocholine (Delta 9) | cytosol | - | PLA2G6 or PLA2G2A or PLA2G6 or PLA2G3 or PLA2G4A or PLA2G12A or PLA2G5 or PLA2G2F or PLA2G4B or PLA2G4E | -
PCHOLPALME_HSPLA2: Formation of 1-Palmitoleoylglycerophosphocholine (Delta 9) by Phospholipase A2 | H2O + Phosphatidylcholine (homo sapiens) -> R total 2 position + H+ + 1-Palmitoleoylglycerophosphocholine (Delta 9) | cytosol | - | PLA2G6 or PLA2G2A or PLA2G6 or PLA2G3 or PLA2G4A or PLA2G12A or PLA2G5 or PLA2G2F or PLA2G4B or PLA2G4E | -
PCHOL2LINL_HSPLA2: Formation of 2-Linoleoylglycerophosphocholine by Phospholipase A2 | H2O + Phosphatidylcholine (homo sapiens) -> R total 2 position + H+ + 2-Linoleoylglycerophosphocholine | cytosol | - | PLA2G6 or PLA2G2A or PLA2G6 or PLA2G3 or PLA2G4A or PLA2G12A or PLA2G5 or PLA2G2F or PLA2G4B or PLA2G4E | -
PCHOLN225_HSPLA2: Formation of 1-Docosapentenoylglycerophosphocholine (Delta 7, 10, 13, 16, 19), Sn1-Lpc (22:5)-W3 by Phospholipase A2 | H2O + Phosphatidylcholine (homo sapiens) -> R total 2 position + H+ + 1-Docosapentenoylglycerophosphocholine (Delta 7, 10, 13, 16, 19), Sn1-Lpc (22:5)-W3 | cytosol | - | PLA2G6 or PLA2G2A or PLA2G6 or PLA2G3 or PLA2G4A or PLA2G12A or PLA2G5 or PLA2G2F or PLA2G4B or PLA2G4E | -
PCHOLN2254_HSPLA2: Formation of 1-Docosapentenoylglycerophosphocholine (Delta 4, 7, 10, 13, 16), Sn1-Lpc (22:5)-W6 by Phospholipase A2 | H2O + Phosphatidylcholine (homo sapiens) -> R total 2 position + H+ + 1-Docosapentenoylglycerophosphocholine (Delta 4, 7, 10, 13, 16), Sn1-Lpc (22:5)-W6 | cytosol | - | PLA2G6 or PLA2G2A or PLA2G6 or PLA2G3 or PLA2G4A or PLA2G12A or PLA2G5 or PLA2G2F or PLA2G4B or PLA2G4E | -
PCHOL2PALM_HSPLA2: Formation of 2-Palmitoylglycerophosphocholine by Phospholipase A2 | H2O + Phosphatidylcholine (homo sapiens) -> R total 2 position + H+ + 2-Palmitoylglycerophosphocholine | cytosol | - | PLA2G6 or PLA2G2A or PLA2G6 or PLA2G3 or PLA2G4A or PLA2G12A or PLA2G5 or PLA2G2F or PLA2G4B or PLA2G4E | -
PCHOLAR_HSPLA2: Formation of 1-Arachidonoyl-Glycero-3-Phosphocholine by Phospholipase A2 | H2O + Phosphatidylcholine (homo sapiens) -> R total 2 position + H+ + 1-Arachidonoyl-Glycero-3-Phosphocholine | cytosol | - | PLA2G6 or PLA2G2A or PLA2G6 or PLA2G3 or PLA2G4A or PLA2G12A or PLA2G5 or PLA2G2F or PLA2G4B or PLA2G4E | -
PCHOLN1836_HSPLA2: Formation of 1-Octadeca-Trienoylglycerophosphocholine, Sn1-Lpc (18:3, Delta 6, 9, 12) by Phospholipase A2 | H2O + Phosphatidylcholine (homo sapiens) -> R total 2 position + H+ + 1-Octadeca-Trienoylglycerophosphocholine, Sn1-Lpc (18:3, Delta 6, 9, 12) | cytosol | - | PLA2G6 or PLA2G2A or PLA2G6 or PLA2G3 or PLA2G4A or PLA2G12A or PLA2G5 or PLA2G2F or PLA2G4B or PLA2G4E | -
PCHOLN203_HSPLA2: Formation of 1-Dihomo-Linolenoylglycerophosphocholine (20:3, Delta 8, 11, 14), Lysopc A C20:3 by Phospholipase A2 | H2O + Phosphatidylcholine (homo sapiens) -> R total 2 position + H+ + 1-Dihomo-Linolenoylglycerophosphocholine (20:3, Delta 8, 11, 14), Lysopc A C20:3 | cytosol | - | PLA2G6 or PLA2G2A or PLA2G6 or PLA2G3 or PLA2G4A or PLA2G12A or PLA2G5 or PLA2G2F or PLA2G4B or PLA2G4E | -
PCHOLN24_HSPLA2: Formation of 1-Lignocericylglycerophosphocholine (24:0), Lysopc A C24 by Phospholipase A2 | H2O + Phosphatidylcholine (homo sapiens) -> R total 2 position + H+ + 1-Lignocericylglycerophosphocholine (24:0), Lysopc A C24 | cytosol | - | PLA2G6 or PLA2G2A or PLA2G6 or PLA2G3 or PLA2G4A or PLA2G12A or PLA2G5 or PLA2G2F or PLA2G4B or PLA2G4E | -
PCHOLN261_HSPLA2: Formation of Lysopc A C26:1 (Delta 5) by Phospholipase A2 | H2O + Phosphatidylcholine (homo sapiens) -> R total 2 position + H+ + Lysopc A C26:1 (Delta 5) | cytosol | - | PLA2G6 or PLA2G2A or PLA2G6 or PLA2G3 or PLA2G4A or PLA2G12A or PLA2G5 or PLA2G2F or PLA2G4B or PLA2G4E | -
PCHOLN281_HSPLA2: Formation of Lysopc A C28:1 (Delta 5) by Phospholipase A2 | H2O + Phosphatidylcholine (homo sapiens) -> R total 2 position + H+ + Lysopc A C28:1 (Delta 5) | cytosol | - | PLA2G6 or PLA2G2A or PLA2G6 or PLA2G3 or PLA2G4A or PLA2G12A or PLA2G5 or PLA2G2F or PLA2G4B or PLA2G4E | -
PCHOLDOC_HSPLA2: Formation of 1-Docosahexaenoylglycerophosphocholine by Phospholipase A2 | H2O + Phosphatidylcholine (homo sapiens) -> R total 2 position + H+ + 1-Docosahexaenoylglycerophosphocholine | cytosol | - | PLA2G6 or PLA2G2A or PLA2G6 or PLA2G3 or PLA2G4A or PLA2G12A or PLA2G5 or PLA2G2F or PLA2G4B or PLA2G4E | -
PCHOLDET_HSPLA2: Formation of 1-Eicosatrienoylglycerophosphocholine (Delta 11, 14, 17) by Phospholipase A2 | H2O + Phosphatidylcholine (homo sapiens) -> R total 2 position + H+ + 1-Eicosatrienoylglycerophosphocholine (Delta 11, 14, 17) | cytosol | - | PLA2G6 or PLA2G2A or PLA2G6 or PLA2G3 or PLA2G4A or PLA2G12A or PLA2G5 or PLA2G2F or PLA2G4B or PLA2G4E | -
PCHOLHEP_HSPLA2: Formation of 1-Heptadecanoylglycerophosphocholine by Phospholipase A2 | H2O + Phosphatidylcholine (homo sapiens) -> R total 2 position + H+ + 1-Heptadecanoylglycerophosphocholine | cytosol | - | PLA2G6 or PLA2G2A or PLA2G6 or PLA2G3 or PLA2G4A or PLA2G12A or PLA2G5 or PLA2G2F or PLA2G4B or PLA2G4E | -
HMR_0629: Phospholipase D | H2O + Phosphatidylcholine (homo sapiens) -> Phosphatidate-Ld-Pc-Pool + Choline + H+ | cytosol | - | PLD1 or PLD3 or PLD2 or PLD4 or PLD6 | -
HMR_0597: Phosphatidate Phosphatase | Phosphatidate-Ld-Pc-Pool + H2O -> 1,2-Diacylglycerol-Ld-Pc-Pool + Phosphate | cytosol | - | PLPP1 or LPIN2 or PLPPR2 or PLPPR4 or PLPPR3 or LPIN3 or LPIN1 or PLPP2 or PLPP5 or PLPP3 or PLPP4 | -
HMR_0625: Diacylglycerol Cholinephosphotransferase | 1,2-Diacylglycerol-Ld-Pc-Pool + CDPcholine -> CMP + H+ + Phosphatidylcholine (homo sapiens) | cytosol | - | CHPT1 or CEPT1 | -
PCHOLMYR_HSPLA2: Formation of 1-Myristoylglycerophosphocholine by Phospholipase A2 | H2O + Phosphatidylcholine (homo sapiens) -> R total 2 position + H+ + 1-Myristoylglycerophosphocholine | cytosol | - | PLA2G6 or PLA2G2A or PLA2G6 or PLA2G3 or PLA2G4A or PLA2G12A or PLA2G5 or PLA2G2F or PLA2G4B or PLA2G4E | -
PCHOLPALM_HSPLA2: Formation of 1-Palmitoylglycerophosphocholine by Phospholipase A2 | H2O + Phosphatidylcholine (homo sapiens) -> R total 2 position + H+ + 1-Palmitoylglycerophosphocholine | cytosol | - | PLA2G6 or PLA2G2A or PLA2G6 or PLA2G3 or PLA2G4A or PLA2G12A or PLA2G5 or PLA2G2F or PLA2G4B or PLA2G4E | -
PCHOLSTE_HSPLA2: Formation of 1-Stearoylglycerophosphocholine by Phospholipase A2 | H2O + Phosphatidylcholine (homo sapiens) -> R total 2 position + H+ + 1-Stearoylglycerophosphocholine | cytosol | - | PLA2G6 or PLA2G2A or PLA2G6 or PLA2G3 or PLA2G4A or PLA2G12A or PLA2G5 or PLA2G2F or PLA2G4B or PLA2G4E | -
PCHOL2OLE_HSPLA2: Formation of 2-Oleoylglycerophosphocholine by Phospholipase A2 | H2O + Phosphatidylcholine (homo sapiens) -> R total 2 position + H+ + 2-Oleoylglycerophosphocholine | cytosol | - | PLA2G6 or PLA2G2A or PLA2G6 or PLA2G3 or PLA2G4A or PLA2G12A or PLA2G5 or PLA2G2F or PLA2G4B or PLA2G4E | -
PCHOL2STE_HSPLA2: Formation of 2-Stearoylglycerophosphocholine by Phospholipase A2 | H2O + Phosphatidylcholine (homo sapiens) -> R total 2 position + H+ + 2-Stearoylglycerophosphocholine | cytosol | - | PLA2G6 or PLA2G2A or PLA2G6 or PLA2G3 or PLA2G4A or PLA2G12A or PLA2G5 or PLA2G2F or PLA2G4B or PLA2G4E | -
PCHOLN15_HSPLA2: Formation of 1-Pentadecanoylglycerophosphocholine, Sn1-Lpc (15:0) by Phospholipase A2 | H2O + Phosphatidylcholine (homo sapiens) -> R total 2 position + H+ + 1-Pentadecanoylglycerophosphocholine, Sn1-Lpc (15:0) | cytosol | - | PLA2G6 or PLA2G2A or PLA2G6 or PLA2G3 or PLA2G4A or PLA2G12A or PLA2G5 or PLA2G2F or PLA2G4B or PLA2G4E | -
PCHOLN183_HSPLA2: Formation of 1-Octadeca-Trienoylglycerophosphocholine, Sn1-Lpc (18:3, Delta 9, 12, 15) by Phospholipase A2 | H2O + Phosphatidylcholine (homo sapiens) -> R total 2 position + H+ + 1-Octadeca-Trienoylglycerophosphocholine, Sn1-Lpc (18:3, Delta 9, 12, 15) | cytosol | - | PLA2G6 or PLA2G2A or PLA2G6 or PLA2G3 or PLA2G4A or PLA2G12A or PLA2G5 or PLA2G2F or PLA2G4B or PLA2G4E | -
PCHOLN19_HSPLA2: Formation of 1-NoNADecanoylglycerophosphocholine, Sn1-Lpc (19:0) by Phospholipase A2 | H2O + Phosphatidylcholine (homo sapiens) -> R total 2 position + H+ + 1-Nonadecanoylglycerophosphocholine, Sn1-Lpc (19:0) | cytosol | - | PLA2G6 or PLA2G2A or PLA2G6 or PLA2G3 or PLA2G4A or PLA2G12A or PLA2G5 or PLA2G2F or PLA2G4B or PLA2G4E | -
PCHOLN201_HSPLA2: Formation of 1-Eicosenoylglycerophosphocholine (Delta 11) , Sn1-Lpc (20:1) by Phospholipase A2 | H2O + Phosphatidylcholine (homo sapiens) -> R total 2 position + H+ + 1-Eicosenoylglycerophosphocholine (Delta 11) ,Sn1-Lpc (20:1) | cytosol | - | PLA2G6 or PLA2G2A or PLA2G6 or PLA2G3 or PLA2G4A or PLA2G12A or PLA2G5 or PLA2G2F or PLA2G4B or PLA2G4E | -
PCHOLN204_HSPLA2: Formation of 1-Eicosatetraenoylglycerophosphocholine (Delta 8, 11, 14, 17), Sn1-Lpc (20:4) by Phospholipase A2 | H2O + Phosphatidylcholine (homo sapiens) -> R total 2 position + H+ + 1-Eicosatetraenoylglycerophosphocholine (Delta 8, 11, 14, 17), Sn1-Lpc (20:4) | cytosol | - | PLA2G6 or PLA2G2A or PLA2G6 or PLA2G3 or PLA2G4A or PLA2G12A or PLA2G5 or PLA2G2F or PLA2G4B or PLA2G4E | -
PCHOLDEIC_HSPLA2: Formation of 1-Eicosadienoylglycerophosphocholine (Delta 11, 14) by Phospholipase A2 | H2O + Phosphatidylcholine (homo sapiens) -> R total 2 position + H+ + 1-Eicosadienoylglycerophosphocholine (Delta 11,14) | cytosol | - | PLA2G6 or PLA2G2A or PLA2G6 or PLA2G3 or PLA2G4A or PLA2G12A or PLA2G5 or PLA2G2F or PLA2G4B or PLA2G4E | -
PCHOLLINL_HSPLA2: Formation of 1-Linoleoylglycerophosphocholine (Delta 9, 12) by Phospholipase A2 | H2O + Phosphatidylcholine (homo sapiens) -> R total 2 position + H+ + 1-Linoleoylglycerophosphocholine (Delta 9,12) | cytosol | - | PLA2G6 or PLA2G2A or PLA2G6 or PLA2G3 or PLA2G4A or PLA2G12A or PLA2G5 or PLA2G2F or PLA2G4B or PLA2G4E | -
SMS1: Sphingomyelin Synthase, Formation of Sm (D18:1/14:0) | Ceramide (homo sapiens) + Phosphatidylcholine (homo sapiens) -> Diacylglycerol (homo sapiens) + Sm (D18:1/14:0), Sphingomyelin | cytosol | - | SGMS1 or SGMS2 | -
SMS16: Sphingomyelin Synthase, Formation of Sm (D18:1/23:0) | Ceramide (homo sapiens) + Phosphatidylcholine (homo sapiens) -> Diacylglycerol (homo sapiens) + Sm (D18:1/23:0), Sphingomyelin | cytosol | - | SGMS1 or SGMS2 | -
SMS14: Sphingomyelin Synthase, Formation of Sm (D18:0/24:0) | Ceramide (homo sapiens) + Phosphatidylcholine (homo sapiens) -> Diacylglycerol (homo sapiens) + Sm (D18:0/24:0), Sphingomyelin | cytosol | - | SGMS1 or SGMS2 | -
SMS15: Sphingomyelin Synthase, Formation of Sm (D18:0/24:0) | Ceramide (homo sapiens) + Phosphatidylcholine (homo sapiens) -> Diacylglycerol (homo sapiens) + Sm (D18:0/25:0), Sphingomyelin | cytosol | - | SGMS1 or SGMS2 | -
SMS6: Sphingomyelin Synthase, Formation of Sm (D18:1/18:0) | Ceramide (homo sapiens) + Phosphatidylcholine (homo sapiens) -> Diacylglycerol (homo sapiens) + Sm (D18:1/18:0), Sphingomyelin | cytosol | - | SGMS1 or SGMS2 | -
SMS7: Sphingomyelin Synthase, Formation of Sm (D18:1/18:1) | Ceramide (homo sapiens) + Phosphatidylcholine (homo sapiens) -> Diacylglycerol (homo sapiens) + Sm (D18:1/18:1), Sphingomyelin | cytosol | - | SGMS1 or SGMS2 | -
SMS9: Sphingomyelin Synthase, Formation of Sm (D18:1/20:0) | Ceramide (homo sapiens) + Phosphatidylcholine (homo sapiens) -> Diacylglycerol (homo sapiens) + Sm (D18:1/20:0), Sphingomyelin | cytosol | - | SGMS1 or SGMS2 | -
PCHOLN205_HSPLA2: Formation of 1-Eicosapentenoylglycerophosphocholine (Delta 5, 8, 11, 14, 17), Sn1-Lpc (20:5) by Phospholipase A2 | H2O + Phosphatidylcholine (homo sapiens) -> R total 2 position + H+ + 1-Eicosapentenoylglycerophosphocholine (Delta 5, 8, 11, 14, 17), Sn1-Lpc (20:5) | cytosol | - | PLA2G6 or PLA2G2A or PLA2G6 or PLA2G3 or PLA2G4A or PLA2G12A or PLA2G5 or PLA2G2F or PLA2G4B or PLA2G4E | -
PCHOLN224_HSPLA2: Formation of 1-Docosatetraenoylglycerophosphocholine (Delta 7, 10, 13, 16), Sn1-Lpc (22:4) by Phospholipase A2 | H2O + Phosphatidylcholine (homo sapiens) -> R total 2 position + H+ + 1-Docosatetraenoylglycerophosphocholine (Delta 7, 10, 13, 16), Sn1-Lpc (22:4) | cytosol | - | PLA2G6 or PLA2G2A or PLA2G6 or PLA2G3 or PLA2G4A or PLA2G12A or PLA2G5 or PLA2G2F or PLA2G4B or PLA2G4E | -
PCHOLN226_HSPLA2: Formation of 1-Docosahexenoylglycerophosphocholine (Delta 4, 7, 10, 13, 16, 19), Sn1-Lpc (22:6) by Phospholipase A2 | H2O + Phosphatidylcholine (homo sapiens) -> R total 2 position + H+ + 1-Docosahexenoylglycerophosphocholine (Delta 4, 7, 10, 13, 16, 19), Sn1-Lpc (22:6) | cytosol | - | PLA2G6 or PLA2G2A or PLA2G6 or PLA2G3 or PLA2G4A or PLA2G12A or PLA2G5 or PLA2G2F or PLA2G4B or PLA2G4E | -
PCHOLN28_HSPLA2: Formation of Lysopc A C28:0 by Phospholipase A2 | H2O + Phosphatidylcholine (homo sapiens) -> R total 2 position + H+ + Lysopc A C28:0 | cytosol | - | PLA2G6 or PLA2G2A or PLA2G6 or PLA2G3 or PLA2G4A or PLA2G12A or PLA2G5 or PLA2G2F or PLA2G4B or PLA2G4E | -
HMR_0634: Phosphatidylcholine:Sterol O-Acyltransferase | Chsterol c + Phosphatidylcholine (homo sapiens) -> Lysophosphatidylcholine (homo sapiens) + Cholesterol ester (from FULLR2) | cytosol | - | LCAT | -
PEPALM_HSPLA2: Formation of 1-Palmitoylglycerophosphoethanolamine by Phospholipase A2 | H2O + Phosphatidylethanolamine (homo sapiens) -> R total 2 position + H+ + 1-Palmitoylglycerophosphoethanolamine | cytosol | - | PLA2G6 or PLA2G2A or PLA2G6 or PLA2G3 or PLA2G4A or PLA2G12A or PLA2G5 or PLA2G2F or PLA2G4B or PLA2G4E | -
PEDH203_HSPLA2: Formation of 1-Dihomo-Linolenoylglycerophosphoethanolamine (20:3, Delta 8, 11, 14) by Phospholipase A2 | H2O + Phosphatidylethanolamine (homo sapiens) -> R total 2 position + H+ + 1-Dihomo-Linolenoylglycerophosphoethanolamine (20:3, Delta 8, 11, 14) | cytosol | - | PLA2G6 or PLA2G2A or PLA2G6 or PLA2G3 or PLA2G4A or PLA2G12A or PLA2G5 or PLA2G2F or PLA2G4B or PLA2G4E | -
PEDH14_HSPLA2: Formation of 1-Myristoylglycerophosphoethanolamine (C14:0 Pe) by Phospholipase A2 | H2O + Phosphatidylethanolamine (homo sapiens) -> R total 2 position + H+ + 1-Myristoylglycerophosphoethanolamine (C14:0 Pe) | cytosol | - | PLA2G6 or PLA2G2A or PLA2G6 or PLA2G3 or PLA2G4A or PLA2G12A or PLA2G5 or PLA2G2F or PLA2G4B or PLA2G4E | -
PEDH161_HSPLA2: Formation of 1-Hexadecenoylglycerophosphoethanolamine (C16:1 Pe, Delta 9) by Phospholipase A2 | H2O + Phosphatidylethanolamine (homo sapiens) -> R total 2 position + H+ + 1-Hexadecenoylglycerophosphoethanolamine (C16:1 Pe, Delta 9) | cytosol | - | PLA2G6 or PLA2G2A or PLA2G6 or PLA2G3 or PLA2G4A or PLA2G12A or PLA2G5 or PLA2G2F or PLA2G4B or PLA2G4E | -
PEDH17_HSPLA2: Formation of 1-Heptadecanoylglycerophosphoethanolamine (C17:0 Pe) by Phospholipase A2 | H2O + Phosphatidylethanolamine (homo sapiens) -> R total 2 position + H+ + 1-Heptadecanoylglycerophosphoethanolamine (C17:0 Pe) | cytosol | - | PLA2G6 or PLA2G2A or PLA2G6 or PLA2G3 or PLA2G4A or PLA2G12A or PLA2G5 or PLA2G2F or PLA2G4B or PLA2G4E | -
HMR_0642: Phospholipase D | H2O + Phosphatidylethanolamine (homo sapiens) -> Phosphatidate-Ld-Pe-Pool + Ethanolamine + H+ | cytosol | - | PLD1 or PLD3 or PLD2 or PLD4 | -
HMR_0598: Phosphatidate Phosphatase | Phosphatidate-Ld-Pe-Pool + H2O -> 1,2-Diacylglycerol-Ld-Pe-Pool + Phosphate | cytosol | - | PLPP1 or LPIN2 or PLPPR2 or PLPPR4 or PLPPR3 or LPIN3 or LPIN1 or PLPP2 or PLPP5 or PLPP3 or PLPP4 | -
HMR_0614: Ethanolaminephosphotransferase | 1,2-Diacylglycerol-Ld-Pe-Pool + CDPethanolamine -> CMP + H+ + Phosphatidylethanolamine (homo sapiens) | cytosol | - | CEPT1 or SELENOI | -
ETHAAL: Ethanolamine ammonia-lyase | Ethanolamine -> Acetaldehyde + Ammonium | cytosol | 4.3.1.7 | - | -
SPHPL: Sphinganine phosphate lyase | Ethanolamine phosphate + Hexadecanal -> Sphinganine 1 phosphate | cytosol | 4.1.2.27 | SGPL1 | -
ETHP: Ethanolamine phosphate phosphatase | Ethanolamine phosphate + H2O -> Ethanolamine + Phosphate | cytosol | 3.1.3.75 | PHOSPHO1 | -
r0186: Ethanolamine-phosphate phospho-lyase (deaminating) EC:4.2.3.2 | Ethanolamine phosphate + H2O -> Acetaldehyde + Ammonium + Phosphate | cytosol | 4.2.3.2 | ETNPPL | -
PSDm_hsc: Psdm Hsc | H+ + Phosphatidylserine (homo sapiens) -> CO2 + Phosphatidylethanolamine (homo sapiens) | cytosol | - | - | -
PLA2_2e: Phospholipase A2 | H2O + Phosphatidylcholine (homo sapiens) -> R total 2 position + H+ + Lysophosphatidylcholine (homo sapiens) | extracellular space | - | PLA2G5 or PLA2G1B or PLA2G12A or PLA2G2F or PLA2G2D or PLA2G2A or PLA2G10 or PLA2G2E | -
LDL_HSSYN: Formation of LDL | 2 ApoB100 + 5 Chsterol c + 2 Phosphatidylcholine (homo sapiens) + Triacylglycerol (homo sapiens) -> Low Density Lipoprotein | extracellular space | - | - | -
LDL_HSDEG: Degradation of LDL | H2O + Low Density Lipoprotein -> 2 ApoB100 + R total 2 position + R total 3 position + Rtotal c + 5 Chsterol c + Glycerol + 2 Phosphatidylcholine (homo sapiens) | extracellular space | - | - | -
IDL_HSSYN: Formation of IDL | 0.5 ApoB100 + 0.5 ApoE + 4 Chsterol c + 4 Triacylglycerol (homo sapiens) -> Intermediate Density Lipoprotein | extracellular space | - | - | -
IDL_HSDEG: Degradation of IDL | 4 H2O + Intermediate Density Lipoprotein -> 0.5 ApoB100 + 0.5 ApoE + 4 R total 2 position + 4 R total 3 position + 4 Rtotal c + 4 Chsterol c + 4 Glycerol | extracellular space | - | - | -
HDL_HSSYN: Formation of HDL | ApoA1 + ApoC1 + ApoC2 + ApoC3 + ApoE + 2 Chsterol c + 2 Phosphatidylcholine (homo sapiens) + Triacylglycerol (homo sapiens) -> High Density Lipoprotein | extracellular space | - | - | -
HDL_HSDEG: Degradation of HDL | H2O + High Density Lipoprotein -> ApoA1 + ApoC1 + ApoC2 + ApoC3 + ApoE + R total 2 position + R total 3 position + Rtotal c + 2 Chsterol c + Glycerol + 2 Phosphatidylcholine (homo sapiens) | extracellular space | - | - | -
HMR_0593: 1-Acylglycerol-3-Phosphate O-Acyltransferase | 1-Acylglycerol-3P-Ld-Sm-Pool + Acyl Coenzyme A-Ld-Sm-Pool -> Phosphatidate-Ld-Sm-Pool + CoA | cytosol | - | ABHD5 or AGPAT4 or MBOAT2 or AGPAT5 or AGPAT3 or AGPAT2 or MBOAT1 or LCLAT1 or AGPAT1 or AGPAT1 or AGPAT1 or AGPAT1 or AGPAT1 or AGPAT1 or AGPAT1 | -
HMR_0601: Phosphatidate Phosphatase | Phosphatidate-Ld-Sm-Pool + H2O -> 1,2-Diacylglycerol-Ld-Sm-Pool + Phosphate | cytosol | - | PLPP1 or LPIN2 or PLPPR2 or PLPPR4 or PLPPR3 or LPIN3 or LPIN1 or PLPP2 or PLPP5 or PLPP3 or PLPP4 | -
HMR_0672: Triacylglycerol Lipase | 1,2-Diacylglycerol-Ld-Sm-Pool + H2O -> Fatty-Acid-Ld-Sm-Pool + 1-Acylglycerol-Ld-Sm-Pool | cytosol | - | PNPLA4 or LIPE or PNPLA3 or LIPG or AADAC or DAGLA or DAGLB or PNLIPRP2 or LIPC or CEL or PNLIP or PNPLA2 or LIPF or PNLIPRP1 or PNLIPRP3 | -
HMR_0678: Acylglycerol Kinase | 1-Acylglycerol-Ld-Sm-Pool + ATP -> 1-Acylglycerol-3P-Ld-Sm-Pool + ADP + H+ | cytosol | - | AGK | -
PAFH: Platelet-activating factor acetylhydrolase | H2O + 1-alkyl 2-acteylglycerol 3-phosphocholine (homo sapiens) -> Acetate + 1-alkyl 2-lysoglycerol 3-phosphocholine + H+ | cytosol | - | PAFAH2 or (PAFAH1B2 and PAFAH1B3) or (PAFAH1B2 and PAFAH1B3 and PAFAH1B1) | -
PAFS: Alkyl glycerol phosphocholine acetyl transferase | Acetyl-CoA + 1-alkyl 2-lysoglycerol 3-phosphocholine -> CoA + 1-alkyl 2-acteylglycerol 3-phosphocholine (homo sapiens) | cytosol | - | - | -